CEP104
Organism: Homo sapiens
Identifier: O60308
Protein name: Centrosomal protein of 104 kDa

Regulation collected from pathway and interaction resources:
- SMARCA4 (SWI/SNF-related matrix-associated actin-dependent regulator of chromatin subfamily A member 4) regulates transcription of CEP104 [PAZAR; PMID 19505939]

Intercellular roles and location: intracellular